lmo7b (ZFIN:ZDB-GENE-060825-242)
Organism: Danio rerio
Type: Gene Ontology causal activity model

Annotated activities:
- lmo7b acts causally upstream of or within heart looping [mutant phenotype: PMID 19035355]
- lmo7b acts causally upstream of or within heart development [mutant phenotype: PMID 19035355]
Other statements:
- lmo7b has no recorded location [no data found: GO_REF:0000015]